Organism: Staphylococcus epidermidis (strain ATCC 12228 / FDA PCI 1200)

Sub-pathway: heme A from heme O
Step 1 of 1: Heme A synthase, gene ctaA (SE_0814), UniProt Q8CPM2, EC 1.17.99.9
  Fe(II)-heme o + 2 A + H2O => Fe(II)-heme a + 2 AH2 [RHEA:63388]
  Cofactors: heme b
  Location: Cell membrane; Multi-pass membrane protein
  Function: Catalyzes the conversion of heme O to heme A by two successive hydroxylations of the methyl group at C8. The first hydroxylation forms heme I, the second hydroxylation results in an unstable dihydroxymethyl group, which spontaneously dehydrates, resulting in the formyl group of heme A.
  Evidence for the pathway: by sequence model

Pathway: heme A biosynthesis (porphyrin-containing compound metabolism) in Staphylococcus epidermidis (strain ATCC 12228 / FDA PCI 1200).
